Pathway figure: LEAP2 triggers retromer-mediated membrane trafficking of MOSPD2 to promote chemotaxis in teleost monocytes/macrophages
Paper: LEAP2 triggers retromer-mediated membrane trafficking of MOSPD2 to promote chemotaxis in teleost monocytes/macrophages. Ting-Fang Zhu, et al. Zool Res. 2025 Sep 18;46(5). PMC12780491, F6
Automatic matches of the figure's words to Homo sapiens gene names (unchecked): LEAP2, MOSPD2, VPS35, VPS29, MOS

Caption: Schematic model of LEAP2-induced retromer-dependent trafficking and chemotactic signaling of MOSPD2Under basal conditions (left panel), BpMOSPD2 is predominantly localized to the endoplasmic reticulum (ER), with minimal presence at the plasma membrane. Upon BpLEAP2 stimulation (right panel), BpMOSPD2 translocates to early endosomes, where it associates with the core retromer complex—comprising VPS35, VPS29, and VPS26. This interaction facilitates the recycling of BpMOSPD2 to the plasma membrane. Surface accumulation of BpMOSPD2 and engagement with BpLEAP2 are proposed to initiate as yet undefined intracellular signaling cascades, ultimately promoting the transcriptional activation of genes involved in MO/MФ chemotaxis. This model illustrates the dynamic redistribution of BpMOSPD2 and its retromer-mediated trafficking pathway in response to BpLEAP2
